Automatic matches of the figure's words to Homo sapiens gene names (unchecked): EGF, IL6, SRC, JAK1, AR, STAT3, PTEN

Caption: Alternative growth factor driven signaling pathways after androgen blockade. Canonical androgen response is shown on the right of the figure (as in ), whereas under conditions of limiting androgens or ADT, at least three alternative pathways can be activated, all resulting in steroid-independent activation of AR signaling: (i) Epidermal Growth Factor and Insulin-Like Growth Factor (EGF/IGF) stimulated signalling via Phosphatidylinositol 3-kinase (PI3K), Protein kinase B ( Akt/PKB) and mediated by phosphatidylinositol 3,4,5-triphosphate (PIP3) and Phosphatase and tensin homolog (PTEN) levels in cells. (ii) Signalling with the ras proto-oncogene (ras signalling) via Activated Cdc42-associated kinase (Ack), The Ras/Raf/Mitogen-activated protein kinase/ERK kinase (MEK) pathway and the Proto-oncogene tyrosine-protein kinase Src (Src), and (iii) Interleukin 6 (IL6) cytokine signalling which activartes AR via janus kinase-signal transducer and activator of transcription (JAK1), signal transducer and activator of transcription 3 (STAT3) and histone acetyltransferase p300 (p300) intermediates as shown.
Paper: Resistance to Antiandrogens in Prostate Cancer: Is It Inevitable, Intrinsic or Induced?. Norman J. Maitland. Cancers (Basel). 2021 Jan;13(2):327. PMC7829888, Figure 4
Pathway figure: Alternative growth factor driven signaling pathways after androgen blockade
